Hexachlorocyclohexane
Rattus norvegicus, Comparative Toxicogenomics Database, MeSH D001556

Hexachlorocyclohexane results in increased expression of mRNA:
- Abcc3, Aco2, Acvr1c, Ahr, Akr7a3, Cast, Cdkn1a, Ces2, Cited2, Cpd, Cyp2b2, Cyp51, Egr1, Eif5, Gck, Got1, Gsta5, Hpd, Klf9, Map1lc3b, Mbtps2, Mt1a, Nedd4, Nfix, Nipbl, Nop58, Nr0b2, Nr3c1, Ogt, Pigr, Pja2, Plpp3, Polg2, Por, Ptp4a1, Rab14, Rala, Ralgapa1, Sdc4, Sec31a, Slc11a2, Slc4a4, Slc7a2, Snrnp70, Sqle, Srsf2, Tor1aip1, UGT1A6, Wasl, Lyve1, Zfp354a (PMID 17785943)
- Arnt, Cyp2d1, Drd2, Gabra1, Htr2a, Nr1i2, Nr1i3 (PMID 25572523)
- Cyp1a1, Cyp1a2, Cyp2b1, Cyp2e1 (PMID 17919674)
- Cyp2c11, Cyp3a2 (PMID 16837770)
- Il1a, Tnf (PMID 15025948)
- Casp3 (PMID 19815060)
- Cyp3a23-3a1 (PMID 14613717)
- Fos (PMID 10072926)
- Nr4a2 (PMID 8737662)
- Odc1 (PMID 1710164)
- Ptgs2 (PMID 10426785)

Hexachlorocyclohexane results in decreased expression of mRNA:
- Acly, Acsl5, Acvr1, Armc6, Atp5f1d, Atp5if1, Bhlhe40, Calr, Cd47, Cdc42, Cidea, Cish, Clcn5, Cnga1, Cyp1b1, Cyp2c12, Dcn, Dnajc5, Dusp1, Foxa1, Gabarapl2, Glul, Hprt1, Igf1, Map4k4, Meox2, Msh2, Mtch2, Myc, Nfe2l2, Nfia, Nfib, Onecut1, P4ha1, Pdlim1, Per2, Plaat5, Ppp2r2b, Psmb3, Rad23a, Rb1, Rbm10, Rnpep, Rps15, Rsad2, Rxrg, Scd, Sec22a, Serpine2, Sgk1, Slc25a30, Socs2, Spry1, Srebf1, Tuba4a, Txn2 (PMID 17785943)
- Sult1a1, Sult2a1 (PMID 9566755)
- Gja1 (PMID 7530866)

Hexachlorocyclohexane affects the expression of mRNA:
- Add3, Apob, Cst8, Cycs, Fkbp3, Fn1, Glyat, Gna12, Hnf4a, Idh1, Lep, Myh3, Nr2f6, Prkacb, Rab34, Rxra, Serinc3, SLC22A9, Snai2, Tnxa-ps1, Tpm3, Tra2b, Tyro3 (PMID 17785943)
- Actb, Cyp3a23-3a1, Cyp4a1, Eef1a1, Eif2b3, Eif2b4, Gsta2, Prkch (PMID 22001173)
- Mbp (PMID 22954530)

Hexachlorocyclohexane results in increased activity of protein:
- Cyp1a1, Cyp2b1, Cyp2b2 (PMID 11684361)
- Alpl, Gpt (PMID 11180283)
- Casp3, Casp9 (PMID 22001173)
- Cyp1a2, Cyp2e1 (PMID 12842176)
- Cyp2a1, Cyp3a2 (PMID 3569844)
- Cyp3a2, Ugt1a1 (PMID 16641539)
- Nfkb1, Rela (PMID 15019085)
- Ache (PMID 19893075)
- Cat (PMID 12364975)
- G6pd (PMID 2461408)
- Gsr (PMID 16046044)
- Mpo (PMID 11141352)
- Odc1 (PMID 1710164)

Hexachlorocyclohexane results in increased expression of protein:
- Cyp1a1, Cyp2b1, Cyp2b2, Cyp2c11, Cyp3a2 (PMID 11684361)
- Casp3, Casp9, Fas, Faslg (PMID 19038305)
- Cyp1a2, Cyp2e1 (PMID 12842176)
- Il1a, Tnf (PMID 15025948)
- Alpl (PMID 11180283)
- Bcl2l1 (PMID 19041923)
- Bdnf (PMID 11279263)
- Clu (PMID 17997001)
- Fos (PMID 1710164)
- Hspa4 (PMID 30248393)
- Ptgs2 (PMID 10426785)
- Star (PMID 15749814)

Hexachlorocyclohexane results in decreased activity of protein:
- Gsr, Hsd17b1, Hsd3b1 (PMID 11404799)
- Casp3, Casp9 (PMID 19041923)
- Cat (PMID 10097797)
- Cnp (PMID 1701514)
- Ggt1 (PMID 9475050)
- Si (PMID 92405)

Hexachlorocyclohexane affects the activity of protein:
- Acly, Fasn, G6pd, Pgd (PMID 7535533)
- Ggt1, Gusb, Sord (PMID 8519523)
- Ache (PMID 6186625)

Hexachlorocyclohexane results in decreased expression of protein:
- Shbg, Star (PMID 18248869)
- Bax (PMID 19041923)
- Gja1 (PMID 7530866)
- HBG2 (PMID 7512143)
- Lhcgr (PMID 11250058)
- Mbp (PMID 1701514)

Hexachlorocyclohexane results in increased phosphorylation of protein:
- Mapk1, Mapk3 (PMID 18040759)
- Nfkb1, Rela (PMID 15025948)
- Gja1 (PMID 15194225)
- Nfkbia (PMID 30248393)

Hexachlorocyclohexane results in decreased phosphorylation of protein:
- Akt1, Irs1 (PMID 30248393)
- Gja1 (PMID 18040759)

Hexachlorocyclohexane affects the localization of protein:
- Gja1, Tjp1 (PMID 15194225)
- Rela (PMID 19038305)

Hexachlorocyclohexane binds to protein:
- Ar (PMID 14565775)

Hexachlorocyclohexane affects the expression of protein:
- Becn1 (PMID 19041923)

Hexachlorocyclohexane results in increased degradation of protein modified form:
- Gja1 (PMID 8824497)

Hexachlorocyclohexane results in decreased susceptibility to protein:
- Vip (PMID 4120787)

Interactions in context:
- [Hexachlorocyclohexane co-treated with isoproturon] results in decreased activity of ALPL protein (PMID 11180283)
- [Hexachlorocyclohexane co-treated with isoproturon] results in increased expression of ALPL protein (PMID 11180283)
- Hexachlorocyclohexane promotes the reaction [BECN1 protein binds to BCL2 protein] (PMID 19041923)
- Ro 31-8220 inhibits the reaction [Hexachlorocyclohexane results in increased expression of BCL2L1 protein] (PMID 22001173)
- TEMPO inhibits the reaction [Hexachlorocyclohexane results in increased expression of BCL2L1 protein] (PMID 22001173)
- [Hexachlorocyclohexane co-treated with Dieldrin] results in increased activity of CASP3 protein (PMID 20036686)
- Ro 31-8220 inhibits the reaction [Hexachlorocyclohexane results in increased activity of CASP3 protein] (PMID 22001173)
- TEMPO inhibits the reaction [Hexachlorocyclohexane results in increased activity of CASP3 protein] (PMID 22001173)
- [Hexachlorocyclohexane co-treated with Dieldrin] results in increased activity of CASP7 protein (PMID 20036686)
- Ro 31-8220 inhibits the reaction [Hexachlorocyclohexane results in increased activity of CASP9 protein] (PMID 22001173)
- TEMPO inhibits the reaction [Hexachlorocyclohexane results in increased activity of CASP9 protein] (PMID 22001173)
- Curcumin inhibits the reaction [Hexachlorocyclohexane results in decreased activity of CAT protein] (PMID 21976817)
- gadolinium chloride inhibits the reaction [[Triiodothyronine co-treated with Hexachlorocyclohexane] results in decreased activity of CAT protein] (PMID 12516873)
- [Hexachlorocyclohexane co-treated with alpha-hexachlorocyclohexane co-treated with beta-hexachlorocyclohexane co-treated with delta-hexachlorocyclohexane] results in increased activity of CAT protein (PMID 16046044)
- [Hexachlorocyclohexane co-treated with Dichlorvos co-treated with Plant Extracts] results in decreased activity of CAT protein (PMID 22224058)
- [Hexachlorocyclohexane co-treated with Dichlorvos] results in decreased activity of CAT protein (PMID 22224058)
- [Phenobarbital co-treated with Hexachlorocyclohexane] results in decreased activity of CAT protein (PMID 10817630)
- Quercetin inhibits the reaction [Hexachlorocyclohexane results in decreased activity of CAT protein] (PMID 22302394)
- [Triiodothyronine co-treated with Hexachlorocyclohexane] results in decreased activity of CAT protein (PMID 12516873)
- Hexachlorocyclohexane inhibits the reaction [[FSHB protein co-treated with TGFB1 protein] results in increased expression of CYP11A1 protein] (PMID 15749814)
- Hexachlorocyclohexane results in increased expression of and results in increased activity of CYP1A1 protein (PMID 18486174)
- Methylcholanthrene promotes the reaction [Hexachlorocyclohexane results in increased expression of and results in increased activity of CYP1A1 protein] (PMID 18486174)
- Phenobarbital promotes the reaction [Hexachlorocyclohexane results in increased expression of and results in increased activity of CYP1A1 protein] (PMID 18486174)
- Hexachlorocyclohexane results in increased expression of and results in increased activity of CYP1A2 protein (PMID 18486174)
- Methylcholanthrene promotes the reaction [Hexachlorocyclohexane results in increased expression of and results in increased activity of CYP1A2 protein] (PMID 18486174)
- Phenobarbital promotes the reaction [Hexachlorocyclohexane results in increased expression of and results in increased activity of CYP1A2 protein] (PMID 18486174)
- Hexachlorocyclohexane results in increased expression of and results in increased activity of CYP2B1 protein (PMID 18486174)
- Methylcholanthrene promotes the reaction [Hexachlorocyclohexane results in increased expression of and results in increased activity of CYP2B1 protein] (PMID 18486174)
- Phenobarbital promotes the reaction [Hexachlorocyclohexane results in increased expression of and results in increased activity of CYP2B1 protein] (PMID 18486174)
- Hexachlorocyclohexane results in increased expression of and results in increased activity of CYP2B2 protein (PMID 18486174)
- Methylcholanthrene promotes the reaction [Hexachlorocyclohexane results in increased expression of and results in increased activity of CYP2B2 protein] (PMID 18486174)
- Phenobarbital promotes the reaction [Hexachlorocyclohexane results in increased expression of and results in increased activity of CYP2B2 protein] (PMID 18486174)
- alpha-hexachlorocyclohexane inhibits the reaction [Hexachlorocyclohexane results in increased expression of FOS mRNA] (PMID 1380685)
- delta-hexachlorocyclohexane inhibits the reaction [Hexachlorocyclohexane results in increased expression of FOS mRNA] (PMID 1380685, 7534335)
- delta-hexachlorocyclohexane inhibits the reaction [Hexachlorocyclohexane results in increased expression of FOS protein] (PMID 7534335)
- Diazepam inhibits the reaction [Hexachlorocyclohexane results in increased expression of FOS mRNA] (PMID 1710164)
- Diazepam inhibits the reaction [Hexachlorocyclohexane results in increased expression of FOS protein] (PMID 1710164)
- Nifedipine inhibits the reaction [Hexachlorocyclohexane results in increased expression of FOS protein] (PMID 7534335)
- tetrandrine inhibits the reaction [Hexachlorocyclohexane results in increased expression of FOS mRNA] (PMID 10072926)
- Hexachlorocyclohexane inhibits the reaction [[FSHB protein co-treated with TGFB1 protein] results in increased expression of STAR protein] (PMID 15749814)
- Hexachlorocyclohexane inhibits the reaction [[FSHB protein co-treated with TGFB1 protein] results in increased phosphorylation of and affects the localization of GJA1 protein] (PMID 15749814)
- 2-(2-amino-3-methoxyphenyl)-4H-1-benzopyran-4-one inhibits the reaction [Hexachlorocyclohexane results in increased phosphorylation of GJA1 protein] (PMID 15194225)
- chaetoglobosins inhibits the reaction [Hexachlorocyclohexane results in decreased phosphorylation of GJA1 protein] (PMID 18040759)
- Chloroquine inhibits the reaction [Hexachlorocyclohexane results in increased degradation of GJA1 protein modified form] (PMID 8824497)
- Colchicine inhibits the reaction [Hexachlorocyclohexane results in increased degradation of GJA1 protein modified form] (PMID 8824497)
- Hexachlorocyclohexane promotes the reaction [GJA1 protein binds to TJP1 protein] (PMID 15194225)
- [Hexachlorocyclohexane co-treated with isoproturon] results in increased activity of GPT protein (PMID 11180283)
- Curcumin inhibits the reaction [Hexachlorocyclohexane results in decreased activity of GSR protein] (PMID 21976817)
- [Hexachlorocyclohexane co-treated with alpha-hexachlorocyclohexane co-treated with beta-hexachlorocyclohexane co-treated with delta-hexachlorocyclohexane] results in increased activity of GSR protein (PMID 16046044)
- [Hexachlorocyclohexane co-treated with Dichlorvos co-treated with Plant Extracts] results in decreased activity of GSR protein (PMID 22224058)
- [Hexachlorocyclohexane co-treated with Dichlorvos] results in decreased activity of GSR protein (PMID 22224058)
- [Phenobarbital co-treated with Hexachlorocyclohexane] results in increased activity of GSR protein (PMID 10817630)
- Plant Extracts inhibits the reaction [Hexachlorocyclohexane results in decreased activity of GSR protein] (PMID 22224058)
- alpha-Tocopherol inhibits the reaction [Hexachlorocyclohexane results in increased expression of IL1A mRNA] (PMID 15025948)
- alpha-Tocopherol inhibits the reaction [Hexachlorocyclohexane results in increased expression of IL1A protein] (PMID 15025948)
- gadolinium chloride inhibits the reaction [Hexachlorocyclohexane results in increased expression of IL1A mRNA] (PMID 15025948)
- gadolinium chloride inhibits the reaction [Hexachlorocyclohexane results in increased expression of IL1A protein] (PMID 15025948)
- Hexachlorocyclohexane results in increased phosphorylation of and results in increased activity of JUN protein (PMID 23927878)
- Hexachlorocyclohexane results in increased phosphorylation of and results in increased activity of MAPK3 protein (PMID 23927878)
- Hexachlorocyclohexane results in increased phosphorylation of and results in increased activity of MAPK8 protein (PMID 23927878)
- Hexachlorocyclohexane results in increased phosphorylation of and results in increased activity of MAPK9 protein (PMID 23927878)
- [Hexachlorocyclohexane co-treated with Iron] results in increased activity of MPO protein (PMID 11141352)
- [Triiodothyronine co-treated with Hexachlorocyclohexane] results in increased activity of MPO protein (PMID 7503757)
- alpha-Tocopherol inhibits the reaction [Hexachlorocyclohexane results in increased activity of NFKB1 protein] (PMID 15025948)
- gadolinium chloride inhibits the reaction [Hexachlorocyclohexane results in increased activity of NFKB1 protein] (PMID 15025948)
- Hexachlorocyclohexane affects the reaction [Triiodothyronine results in increased activity of NFKB1 protein] (PMID 15019085)
- [Hexachlorocyclohexane co-treated with Dieldrin] results in decreased expression of NOX1 protein (PMID 30240590)
- Hexachlorocyclohexane binds to and results in increased activity of NR1I2 protein (PMID 14613717)
- Diazepam inhibits the reaction [Hexachlorocyclohexane results in increased activity of ODC1 protein] (PMID 1710164)
- Diazepam inhibits the reaction [Hexachlorocyclohexane results in increased expression of ODC1 mRNA] (PMID 1710164)
- Hexachlorocyclohexane results in increased expression of and results in increased activity of PTGS2 protein (PMID 10426785)
- alpha-Tocopherol inhibits the reaction [Hexachlorocyclohexane results in increased activity of RELA protein] (PMID 15025948)
- gadolinium chloride inhibits the reaction [Hexachlorocyclohexane results in increased activity of RELA protein] (PMID 15025948)
- Hexachlorocyclohexane affects the reaction [Triiodothyronine results in increased activity of RELA protein] (PMID 15019085)
- Hexachlorocyclohexane inhibits the reaction [Dihydrotestosterone binds to SHBG protein] (PMID 9171990)
- alpha-Tocopherol inhibits the reaction [Hexachlorocyclohexane results in increased expression of TNF mRNA] (PMID 15025948)
- alpha-Tocopherol inhibits the reaction [Hexachlorocyclohexane results in increased expression of TNF protein] (PMID 15025948)
- gadolinium chloride inhibits the reaction [Hexachlorocyclohexane results in increased expression of TNF mRNA] (PMID 15025948)
- gadolinium chloride inhibits the reaction [Hexachlorocyclohexane results in increased expression of TNF protein] (PMID 15025948)
- Hexachlorocyclohexane inhibits the reaction [Triiodothyronine results in increased expression of TNF protein] (PMID 15019085)
- [Triiodothyronine co-treated with Hexachlorocyclohexane] results in increased expression of TNF mRNA (PMID 15019085)
- [Triiodothyronine co-treated with Hexachlorocyclohexane] results in increased expression of TNF protein (PMID 15019085)
- Hexachlorocyclohexane inhibits the reaction [VIP protein results in increased abundance of Cyclic AMP] (PMID 20732086, 2467674)

Effects on cell and tissue processes:
- Hexachlorocyclohexane results in increased apoptotic process, in Testis (PMID 19038305)
- Hexachlorocyclohexane results in decreased gap junction channel activity, in Liver, Epithelial Cells, Cell Line (PMID 26023933)
- Resveratrol inhibits the reaction [Hexachlorocyclohexane results in decreased gap junction channel activity], in Liver, Epithelial Cells, Cell Line (PMID 26023933)
- U 0126 inhibits the reaction [Hexachlorocyclohexane results in decreased gap junction channel activity], in Liver, Epithelial Cells, Cell Line (PMID 26023933)
- Hexachlorocyclohexane inhibits the reaction [INS1 protein results in increased glucose import], in Muscle Fibers, Skeletal, Cell Line (PMID 30248393)
- Hexachlorocyclohexane results in increased lipid catabolic process, in Muscle Fibers, Skeletal, Cell Line (PMID 30248393)
- Hexachlorocyclohexane results in increased membrane lipid catabolic process, in Liver (PMID 7509413, 7521977)
- Hexachlorocyclohexane inhibits the reaction [Potassium Chloride results in increased positive regulation of cytosolic calcium ion concentration], in PC12 Cells (PMID 28774849)
- Hexachlorocyclohexane results in increased positive regulation of cytosolic calcium ion concentration, in PC12 Cells (PMID 28774849)
- Hexachlorocyclohexane affects positive regulation of ERK1 and ERK2 cascade, in Brain (PMID 23927878)
- Hexachlorocyclohexane affects positive regulation of ERK1 and ERK2 cascade, in Lymphocytes (PMID 23927878)
- Hexachlorocyclohexane affects positive regulation of JNK cascade, in Brain (PMID 23927878)
- Hexachlorocyclohexane affects positive regulation of JNK cascade, in Lymphocytes (PMID 23927878)
- acetovanillone inhibits the reaction [[Hexachlorocyclohexane co-treated with Dieldrin] results in increased reactive oxygen species biosynthetic process], in Dopaminergic Neurons, Cell Line (PMID 30240590)
- diphenyleneiodonium inhibits the reaction [[Hexachlorocyclohexane co-treated with Dieldrin] results in increased reactive oxygen species biosynthetic process], in Dopaminergic Neurons, Cell Line (PMID 30240590)
- [Hexachlorocyclohexane co-treated with Dieldrin] results in increased reactive oxygen species biosynthetic process, in Dopaminergic Neurons, Cell Line (PMID 30240590)
- Hexachlorocyclohexane results in increased response to oxidative stress, in Liver (PMID 10817630, 7509413, 7521977)
- Phenobarbital inhibits the reaction [Hexachlorocyclohexane results in increased response to oxidative stress], in Liver (PMID 10817630)
- Hexachlorocyclohexane results in increased superoxide dismutase activity, in Muscle Fibers, Skeletal, Cell Line (PMID 30248393)
- Hexachlorocyclohexane affects transmission of nerve impulse, in Cerebral Cortex, Neurons, Cells, Cultured (PMID 38599286)
